Organism: Homo sapiens
Source: Membranome, membrane

Members (23):
- ABHD6, ADAM30, ANKRD46, DIO3, ENTREP1, GALNTL5, LDLRAD4, MAMDC4, PARM1, RNF215, SMIM22, SNX13, SORL1, STOML1, STX12, STX7, TLR3, TLR7, TLR8, TLR9, TMEM59, VAMP3, VTI1B

Category: Endosome membrane